Protein complexes predicted from mass spectrometry experiments, hu.MAP 3.0, confidence level 4 of 6 (1 is the highest)
Organism: Homo sapiens
Each line gives the genes, then the name.

KCNA6, DOLK -> Complex 09410.1
ABCA8, CST4, CST1, CRH, PLEKHG6, RNF141 -> Complex 09411.1
KLRC4, EDNRB, MPV17L2 -> Complex 09412.1
GRAMD4, TBC1D15, ATF6B, TBC1D17 -> Complex 09413.1
LARGE1, PLAUR, LAMB3, PXDN -> Complex 09414.1
SKIC2, DECR1, SKIC3, RPS27L -> Complex 09415.1
CHRNA3, ASIC2, TMEM17, TMEM231 -> Complex 09416.1
NEFL, NEFM, VIM, KRT7, NEFH, IDE, NES, INA -> Complex 09417.1
MAP1LC3B2, GABARAP, GABARAPL2, ATG3 -> Complex 09418.1
EYA2, EYA1, EYA3, SIX2 -> Complex 09419.1
GALNT12, CXCL16 -> Complex 09420.1
SNAPIN, BLOC1S1, TEX35, BLOC1S3, BLOC1S2, BLOC1S5, BCAS4, BORCS5, BORCS7, DTNBP1, SRCIN1, BLOC1S4, BLOC1S6 -> Complex 09421.1
KMT2D, SETD1A, KDM6A, TADA2A, TADA3, MDK, ATN1, WDR5, DR1, KMT2A, NCOA6, RBBP5, ZZZ3, KMT2C, BOD1L1, KAT2A, KAT2B, BOD1, DPY30, KAT14, CHD8, MBIP, CXXC1, RERE, ASH2L, YEATS2, SETD1B, HCFC2 -> Complex 09422.1
DEK, PSPC1, RTCB -> Complex 09423.1
ANK3, MAPK8IP2, RAPGEF5 -> Complex 09424.1
SUSD1, GPIHBP1 -> Complex 09425.1
PEX14, RFX1, RFX2, RFX3, CDK20, FOXJ1, TBC1D32, MTMR4 -> Complex 09426.1
COL6A1, CRELD2, WNT16 -> Complex 09427.1
ZNF316, ZNF45, ZNF92, ZNF169, RBAK -> Complex 09428.1
DIRAS3, CD83, SLC30A1 -> Complex 09429.1
HDGF, EGFL6, ALG13 -> Complex 09430.1
RNASEL, ANKDD1A, ANKRD52, ASB13, HIF1AN, ANKFY1 -> Complex 09431.1
PARP1, RPA2, RPA1, RPA3, RPA4, HLTF, RPAIN, HMCES, MACROD1 -> Complex 09432.1
TP73, CHEK2, TP63 -> Complex 09433.1
OR6C70, APOL1, KLK10, PGLYRP1, DYSF, HP, HPR, SERPINA1, SERPINA3, C3, C5, APOA1, APOC1, FGA, FGB, FGG, ORM1, AHSG, ALB, GC, TF, A1BG, SERPIND1, APOA4, PTPRC, P0C0L5, LCP1, NCF2, LCN2, ITIH4, MAPK6, S100A7A, PADI2 -> Complex 09434.1
C1QTNF9B, PLOD2, PLOD3, COL5A2, COL4A2, C1QTNF9, COL5A1, COL18A1, COL9A3, COL9A2, COL13A1, COLGALT2, COLGALT1, RITA1, COL21A1, COL12A1, COLEC11, C1QTNF3 -> Complex 09435.1
PFKM, PCID2, DHRS13, METTL13 -> Complex 09436.1
PCCA, ACSF2, MTG2, PUS1 -> Complex 09437.1
ZRANB2, SRSF11, RP9, ARGLU1, NFKBIL1, SRRM2 -> Complex 09438.1
PCDHB6, PCDHB4, PCDHB12 -> Complex 09439.1
SLC34A2, RALA, CYBRD1, GPRC5A, ATP6V0A1, STOML2, ABCG2 -> Complex 09440.1
MYL6, IQGAP2, MYH14 -> Complex 09441.1
GBP1, GBP2, GBP5, GBP3 -> Complex 09442.1
TXNDC12, TUBG1, MZT1, CFAP141, MZT2B, MZT2A, NEDD1, TUBGCP3, TUBGCP6, TUBGCP5, TUBGCP2, TUBG2, TUBGCP4, NME7 -> Complex 09443.1
MELTF, PRF1, SLC25A16 -> Complex 09444.1
CCZ1B, CACUL1, KBTBD4 -> Complex 09445.1
GPR137B, NELFE, IGHMBP2, ICA1, XYLT1, NELFCD, NELFB, TMEM141, NELFA -> Complex 09446.1
ARRB2, ARR3, BRPF1, TCOF1, KANK1, UTP25 -> Complex 09447.1
KCNA2, KCNAB2, KCNAB1 -> Complex 09448.1
ANGPT2, ZZEF1, TIMP3, HECTD3, LRRC17, GREM2 -> Complex 09449.1
